Mechanistic Exploration of Bidirectional Relationships
Bidirectional Relationship Between Anaesthetic Drugs and Metabolic Syndrome: Clinical Effects and Mechanisms. Yuying Huang, et al. J Cell Mol Med. 2025 Oct;29(20). PMC12544713, F2

Mechanistic Exploration of Bidirectional Relationships. This figure illustrates the bidirectional effects of different anaesthetic agents on pathways related to metabolic syndrome. (A) After insulin binds to the insulin receptor (IR), sevoflurane and isoflurane inhibit glucose transport into the cells via the IRS‐1, PI3K, AKT signalling pathways [32, 38]. Metabolic syndrome also inhibits glucose transport by suppressing AKT phosphorylation, while influencing lipid and glucose synthesis through FASN and SREBP‐1C [152]. (B) Fentanyl and propofol affect triglyceride (TAG) metabolism by activating hormone‐sensitive lipase (HSL), leading to insulin resistance. Metabolic syndrome promotes free fatty acid (FAA) generation, inhibits high‐density lipoprotein cholesterol (HDL‐C) production, and impairs liver fatty acid oxidation, which is associated with atherosclerosis, lipid accumulation and non‐alcoholic fatty liver disease (NAFLD) [78]. Isoflurane and sevoflurane act on PPARα to enhance fatty acid oxidation and reduce liver lipid accumulation [153]. (C) Thiopental affects potassium channel activity and calcium ion influx, leading to vasodilation. Propofol influences the sympathetic nervous system by inhibiting norepinephrine release, promoting vasodilation and lowering heart rate. Isoflurane and sevoflurane inhibit vasoconstriction by promoting nitric oxide (NO) and cyclic GMP (cGMP). Metabolic syndrome acts on NO and angiotensin II to promote vasoconstriction [184; 188], while also excessively activating the renin‐angiotensin‐aldosterone system (RAAS), causing water and sodium retention, increased cardiac load and chronic inflammation [154]. (D) Propofol inhibits the release of pro‐inflammatory factors such as IL‐6 and TNF‐α by activating γ‐aminobutyric acid A receptor (GABAR). Ropivacaine suppresses the NF‐κB pathway and the functions of T cells and macrophages. Sevoflurane inhibits the NLRP3 inflammasome, suppressing the release of IL‐1β and IL‐18. Isoflurane inhibits neutrophils through CXCR2, and desflurane promotes the generation of the anti‐inflammatory factor IL‐10 [155]. Metabolic syndrome promotes the NLRP3 inflammasome and the release of pro‐inflammatory factors like IL‐6 and TNF‐α. Saturated fatty acids activate TLR2 and TLR4, promoting the synthesis of pro‐inflammatory cytokines such as TNF‐α and IL‐6 [156]. AKT, protein kinase B; cGMP, cyclic guanosine monophosphate; CXCR2, CXC‐chemokine receptor 2; FAA, free fatty acid; FASN, fatty acid synthase; GABAR, γ‐aminobutyric acid A receptor; GLUT4, glucose transporter 4; HDL‐C, high‐density lipoprotein cholesterol; HSL, hormone‐sensitive lipase; IL‐6, interleukin‐6; IL‐10, interleukin‐10; IL‐18, interleukin‐18; IL‐1β, interleukin‐1β; IR, insulin receptor; IRS‐1, insulin receptor substrate‐1; NAFLD, non‐alcoholic fatty liver disease; NF‐κB, nuclear factor‐κB; NLRP3, NOD‐like receptor protein 3; NO, nitric oxide; PI3K, phosphatidylinositol 3‐kinase; PPARα, peroxisome proliferator‐activated receptor α; RAAS, Renin‐Angiotensin‐Aldosterone System; SREBP‐1C, sterol‐regulatory element binding protein‐1C; TAG, triglyceride; TLR2, toll‐like receptor 2; TLR4, toll‐like receptor 4; TNF‐α, tumour necrosis factor‐α

Text mining of the figure suggests these Homo sapiens genes: IRS1, FASN, PPARA, TLR4, TLR2, NLRP3, IL1B, CXCR2
